Increase, CNS Neural cell death leads to decreased, Intellectual Quotient
Key event relationship 3501, AOP-Wiki
Upstream event: Increase, CNS Neural cell death
Downstream event: decreased, Intellectual Quotient

Part of:
- Decreased DNA methylation of FAM50B/PTCHD3 leading to IQ loss of children via PI3K-Akt pathway (AOP 569)